# CtsR regulon

Organism: Lactobacillus fermentum IFO 3956
Source: RegPrecise 3
Regulator type: Transcription factor
Regulation mode: repressor
Size: 8 genes in 4 operons
Method: comparative genomics reconstruction; positions are relative to the first gene's start codon

Regulated operons:
Operon clpP
  Site: AATGATTTGACCTTTTTTGACCTA at -90 (score 6.6)
  clpP (LAF_0360): ATP-dependent Clp protease proteolytic subunit (EC 3.4.21.92)
Operon groS-groL
  Site: TTGGTCAAAATTAGTCAAAGTTTT at -153 (score -0.6)
  groS (LAF_0325): Heat shock protein 60 family co-chaperone GroES
  groL (LAF_0326): Heat shock protein 60 family chaperone GroEL
Operon clpE
  Site: ATGGTCAAGAAAAGTCAAAGGTTG at -48 (score -0.7)
  clpE (LAF_1388): ATP-dependent Clp protease, ATP-binding subunit ClpE
Operon hrcA-grpE-dnaK-dnaJ
  Site: AGATCTTTGACTTTTGTTGACTTT at -89 (score 6.4)
  hrcA (LAF_0749): Heat shock response transcriptional regulator HrcA, HrcA family
  grpE (LAF_0750): Heat shock protein GrpE
  dnaK (LAF_0751): Chaperone protein DnaK
  dnaJ (LAF_0752): Chaperone protein DnaJ

Biological process: Heat shock response
Effector: Heat shock
Regulator family: CtsR
Regulator locus tag: LAF_1527
Regulog: CtsR - Lactobacillaceae
